MNXR182682: RXN-6883.c.brachyexp.CPD-9958_Oxidized-Ferroproteins_Reduced-Ferroproteins_UBIQUINONE-10

Reaction: ubiquinol-10 + Oxidized-Ferroproteins = ubiquinone-10 + Reduced-Ferroproteins
Not balanced or not checked.
Compounds:
- ubiquinol-10 (MNXM1108515; chebi:64183), C59H92O4, charge 0, SMILES COC1=C(O)C(C)=C(C/C=C(\C)CC/C=C(\C)CC/C=C(\C)CC/C=C(\C)CC/C=C(\C)CC/C=C(\C)CC/C=C(\C)CC/C=C(\C)CC/C=C(\C)CCC=C(C)C)C(O)=C1OC
- Oxidized-Ferroproteins (MNXM588582; seedM:cpd27743)
- ubiquinone-10 (MNXM1364539; chebi:46245), C59H90O4, charge 0, SMILES COC1=C(OC)C(=O)C(C/C=C(\C)CC/C=C(\C)CC/C=C(\C)CC/C=C(\C)CC/C=C(\C)CC/C=C(\C)CC/C=C(\C)CC/C=C(\C)CC/C=C(\C)CCC=C(C)C)=C(C)C1=O
- Reduced-Ferroproteins (MNXM681092; seedM:cpd28068)
EC numbers: 1.-.-.-

The same reaction in each source database:
- ModelSEED rxn39009 (RXN-6883.c.brachyexp.CPD-9958_Oxidized-Ferroproteins_Reduced-Ferroproteins_UBIQUINONE-10): ubiquinol(10) + Oxidized-Ferroproteins = 2 H+ + Ubidecarenone + Reduced-Ferroproteins
